iLJ478: genome-scale metabolic model of Thermotoga maritima MSB8
A model in the BiGG Models knowledgebase.

The model has 652 reactions, 570 metabolites and 482 genes. Metabolites by compartment: cytosol 495, extracellular space 75.

Subsystems (reactions, genes):
- Extracellular exchange: 75, 0
- Transport: 64, 97
- Purine Metabolism: 33, 14
- Pyrimidine Metabolism: 31, 14
- tRNA Metabolism: 22, 24
- Folate Metabolism: 21, 14
- Fatty Acid Synthesis: 20, 8
- Valine, Leucine, and Isoleucine Metabolism: 15, 13
- Carbohydrate Metabolism: 15, 10
- Methionine Metabolism: 14, 11
- Phenylalanine Tyrosine Tryptophan Biosynthesis: 13, 12
- Purine Biosynthesis: 13, 14
- Glycolysis/Gluconeogenesis: 13, 13
- Mannan Metabolism: 13, 6
- Energy Metabolism: 12, 29
- Peptidoglycan Biosynthesis: 12, 10
- NAD Metabolism: 12, 12
- Terpenoid biosynthesis: 11, 9
- Alternate Carbon Metabolism: 10, 13
- Others: 10, 8
- Pyruvate Met: 9, 13
- Riboflavin Metabolism: 9, 5
- Histidine Biosynthesis: 9, 10
- Arginine Biosynthesis: 8, 7
- Pyrimidine Biosynthesis: 8, 9
- Citric Acid Cycle: 8, 13
- Pantothenate and CoA Metabolism: 8, 7
- Threonine Metabolism: 8, 8
- Pentose Phosphate Pathway: 8, 9
- Lysine Biosynthesis: 7, 7
- Aminosugar Metabolism: 7, 6
- Lipid Biosynthesis: 7, 4
- Chorismate Biosynthesis: 7, 6
- Galactose metabolism: 7, 7
- Proline Biosynthesis: 7, 7
- Xylan Metabolism: 7, 7
- Thiamine Biosynthesis: 6, 3
- Cysteine Metabolism: 6, 6
- Intracellular source/sink: 5, 0
- Cellulose Metabolism: 5, 5
- Glucuronate Metabolism: 5, 5
- Glucan Metabolism: 5, 6
- Glycine and Serine Metabolism: 5, 5
- Alanine and Aspartate Metabolism: 4, 3
- Intracellular demand: 4, 0
- Inositol Metabolism: 4, 3
- Rhamnose Metabolism: 4, 3
- Reactions with no subsystem: 3, 2
- Starch Metabolism: 3, 2
- Glutamate Metabolism: 3, 6
- Spermidine Biosynthesis: 3, 2
- Biotin Biosynthesis: 2, 2
- Butanoate Metabolism: 2, 3
- Entner-Doudoroff pathway: 2, 4
- Arabinose Metabolism: 2, 2
- Ribose Metabolism: 2, 1
- Raffinose Metabolism: 2, 2
- Glycogene synthesis: 2, 3
- Laminarine Metabolism: 2, 3
- Glycerophospholipid Metabolism: 2, 1
- Maltose Metabolism: 2, 2
- Mannitol Metabolism: 2, 1
- Glycolipid Synthesis: 2, 0
- Biomass and maintenance functions: 1, 0
- Glutamate and glutamin metabolism: 1, 0
- Glycogen Metabolism: 1, 1
- Serine Metabolism: 1, 1
- Pentose and Glucuronate Interconversions: 1, 1
- Trehalose Metabolism: 1, 0
- Sucrose Metabolism: 1, 3
- Vitamin B6 Metabolism: 1, 2
- Pantothenate and CoA Biosynthesis: 1, 1
- Fructose Metabolism: 1, 1

Biomass reaction Biomass Thermotoga - values taken from iJR904: 0.05 5-Methyltetrahydrofolate + 0.003495 Thermotoga maritima glycolipid 1 + 0.003495 Thermotoga maritima glycolipid 2 + 5e-05 Acetyl-CoA + 0.488 L-Alanine + 0.001 AMP + 0.281 L-Arginine + 0.458 L-Aspartate + 45.7318 ATP + 6e-06 Coenzyme A + 0.126 CTP + 0.087 L-Cysteine + 0.0247 DATP + 0.0254 DCTP + 0.0254 DGTP + 0.001398 13,14-Dimethyloctacosanedioic acid ACP (C30:0 ACP) + 0.001398 15,16-Dimethyltriacontanedioic acid ACP (C32:0 ACP) + 0.0247 DTTP + 1e-05 Flavin adenine dinucleotide oxidized + 0.25 L-Glutamine + 0.25 L-Glutamate + 0.582 Glycine + 0.154 Glycogen + 0.203 GTP + 45.5608 H2O + 0.09 L-Histidine + 0.276 L-Isoleucine + 0.428 L-Leucine + 0.326 L-Lysine + 0.146 L-Methionine + 0.00215 Nicotinamide adenine dinucleotide + 5e-05 Nicotinamide adenine dinucleotide - reduced + 0.00013 Nicotinamide adenine dinucleotide phosphate + 0.0004 Nicotinamide adenine dinucleotide phosphate - reduced + 0.001398 1,2-dihexadecanoyl-sn-glycerol 3-phosphate + 0.0276 Peptidoglycan subunit of Thermotoga maritima + 0.001398 Phosphatidylglycerophosphate (dihexadecanoyl, n-C16:0) + 0.176 L-Phenylalanine + 0.21 L-Proline + 0.035 Putrescine + 0.205 L-Serine + 0.007 Spermidine + 3e-06 Succinyl-CoA + 0.241 L-Threonine + 0.054 L-Tryptophan + 0.131 L-Tyrosine + 0.001398 Undecaprenyl diphosphate + 0.136 UTP + 0.402 L-Valine => 45.5608 ADP + 45.5603 H+ + 45.5628 Phosphate + 0.7302 Diphosphate